MNXR114781: sulfite:quinone oxidoreductase

Reaction: Quinone + sulfite + H2O = a quinol + sulfate
Not balanced or not checked.
Compounds:
- Quinone (MNXM1776; keggC:C15602)
- sulfite (MNXM726339; chebi:17359), O3S, charge -2, SMILES O=S([O-])[O-]
- H2O (WATER; mnx:WATER), H2O, charge 0, SMILES [H]O[H]
- a quinol (MNXM4100; metacycM:Reduced-Quinones), C6H2O2*4, charge 0, SMILES [*]C1=C([*])C(O)=C([*])C([*])=C1O
- sulfate (MNXM58; chebi:16189), O4S, charge -2, SMILES O=S(=O)([O-])[O-]
EC numbers: 1.8.5.6 (sulfite dehydrogenase (quinone))

The same reaction in each source database:
- KEGG R11487 (sulfite:quinone oxidoreductase): Sulfite + Quinone + H2O <=> Sulfate + Hydroquinone
